C10 Isoprenoids
===============

SwissLipids class SLM:000508829.
Parent class: Isoprenoids
ChEBI: CHEBI:25409
Lipid structures in the class: 15